Organism: Streptococcus gordonii (strain Challis / ATCC 35105 / BCRC 15272 / CH1 / DL1 / V288)

Sub-pathway: L-seryl-tRNA(Sec) from L-serine and tRNA(Sec)
Step 1 of 1: Serine--tRNA ligase, gene serS (SGO_1683), UniProt A8AYV0, EC 6.1.1.11
  tRNA(Ser) + L-serine + ATP = L-seryl-tRNA(Ser) + AMP + diphosphate + H(+) [RHEA:12292]
  tRNA(Sec) + L-serine + ATP = L-seryl-tRNA(Sec) + AMP + diphosphate + H(+) [RHEA:42580]
  Location: Cytoplasm
  Function: Catalyzes the attachment of serine to tRNA(Ser). Is also able to aminoacylate tRNA(Sec) with serine, to form the misacylated tRNA L-seryl-tRNA(Sec), which will be further converted into selenocysteinyl-tRNA(Sec).
  Evidence for the pathway: by sequence model

Pathway: selenocysteinyl-tRNA(Sec) biosynthesis (aminoacyl-trna biosynthesis) in Streptococcus gordonii (strain Challis / ATCC 35105 / BCRC 15272 / CH1 / DL1 / V288).
